STAT2 gain-of-function mutation
KEGG variant 6773v2, Homo sapiens
Type: Gain of function
Gene: STAT2  signal transducer and activator of transcription 2

[Variations]
  mutations; OmimVar: 600556

[Networks]
  JAK-STAT signaling (nt06518)

[Diseases]
  Pseudo-TORCH syndrome (H00840)

[References]
  Luo Y et al. JAK-STAT signaling in human disease: From genetic syndromes to clinical inhibition. J Allergy Clin Immunol 148:911-925 (2021) PMID:34625141
  Gruber C et al. Homozygous STAT2 gain-of-function mutation by loss of USP18 activity in a patient with type I interferonopathy. J Exp Med 217:133837 (2020) PMID:32092142
